EC 4.2.1.142: 5'-oxoaverantin cyclase

Reaction catalysed:
- (S)-5'-oxoaverantin + H(+) = (1'S,5'S)-averufin + H2O
Other names: OAVN cyclase
Comments:
- Isolated from the aflatoxin-producing mold Aspergillus parasiticus.
- The enzyme also catalyzes the conversion of versiconal to versicolorin B (EC 4.2.1.143).
- Involved in aflatoxin biosynthesis.
Class: Lyases (EC 4.-.-.-) > Carbon-oxygen lyases (EC 4.2.-.-) > Hydro-lyases (EC 4.2.1.-)
Rhea reactions: (S)-5'-oxoaverantin + H(+) = (1'S,5'S)-averufin + H2O (RHEA:35671)
Cofactors recorded on its proteins: FAD (4)
Pathways recorded on its proteins:
- Mycotoxin biosynthesis (2)
- Mycotoxin biosynthesis; aflatoxin biosynthesis (1)
- Mycotoxin biosynthesis; sterigmatocystin biosynthesis (1)

Swiss-Prot proteins (4 in 4 organisms):
- Aspergillus nidulans (strain FGSC A4 / ATCC 38163 / CBS 112.46 / NRRL 194 / M139) (Emericella nidulans): stcN (C8VDT4)
- Aspergillus parasiticus (strain ATCC 56775 / NRRL 5862 / SRRC 143 / SU-1): aflK (Q12062)
- Dothistroma septosporum (Red band needle blight fungus) (Mycosphaerella pini): vbsA (A4UHS8)
- Dothistroma septosporum (strain NZE10 / CBS 128990) (Red band needle blight fungus) (Mycosphaerella pini): vbsA (M2Y151)
